Reaction: 4,4'-diapophytoene:FAD oxidoreductase
KEGG reaction R09719

Equation
4,4'-Diapophytoene + FAD <=> 4,4'-Diapophytofluene + FADH2

Compounds
  FAD (C00016, C27H33N9O15P2)
  FADH2 (C01352, C27H35N9O15P2)
  4,4'-Diapophytoene (C16144, C30H48)
  4,4'-Diapophytofluene (C19840, C30H46)

Substrate-product pairs
  FAD / FADH2 (RC00126)
  4,4'-Diapophytoene / 4,4'-Diapophytofluene (RC02605)

Enzymes
  4,4'-diapophytoene desaturase (4,4'-diapolycopene-forming) (EC 1.3.8.2)

Orthologs
  4,4'-diapophytoene desaturase (crtN, K10209)

Comment
  4-step reaction (see R09719+R09654)

Cross-references
  RHEA: 31398
